Organism: Pongo abelii (Sumatran orangutan) (Pongo pygmaeus abelii)

Member: Molybdopterin synthase catalytic subunit, gene MOCS2, UniProt Q5RA61, EC 2.8.1.12
  2 [molybdopterin-synthase sulfur-carrier protein]-C-terminal-Gly-aminoethanethioate + cyclic pyranopterin phosphate + H2O => molybdopterin + 2 [molybdopterin-synthase sulfur-carrier protein]-C-terminal Gly-Gly + 2 H(+) [RHEA:26333]
  Location: Cytoplasm, cytosol. Nucleus
  Function: Catalytic subunit of the molybdopterin synthase complex, a complex that catalyzes the conversion of precursor Z into molybdopterin. Acts by mediating the incorporation of 2 sulfur atoms from thiocarboxylated MOCS2A into precursor Z to generate a dithiolene group (By similarity). Together with MBIP, inhibits the activity of stress kinase EIF2AK2/PKR; this may suppress JNK activation and subsequent stress-responsive transcription, or suppress eIF2a phosphorylation to favor translation (By similarity).
  Evidence for the pathway: by sequence model

Pathway: molybdopterin biosynthesis (cofactor biosynthesis) in Pongo abelii (Sumatran orangutan) (Pongo pygmaeus abelii).
